Organism: Homo sapiens

Regulation collected from pathway and interaction resources:
- ATR (Serine/threonine-protein kinase ATR) acts on [this gene product] [SPIKE; PMID 17478428]
- Signalling regulators without a cited paper, each activates [this gene product]: CDKL5 [PhosphoNetworks, Wang]
- Binding partners, no direction known: IL36RN [HPRD, HuRI, IntAct, SPIKE; PMID 16189514, 32296183]; ISL1 [HINT, IntAct, Lit-BM-17; PMID 33961781, 20211142, 26186194]; LDB1 [HINT, HPRD, HuRI, IntAct, SPIKE; PMID 33961781, 16189514, 32296183, 16713569]; PIN1 [HuRI, IntAct; PMID 21516116, 32296183]

Intercellular roles and location: intracellular

Target: SSBP4
Identifier: Q9BWG4
Protein name: Single-stranded DNA-binding protein 4